Equation: guanosine(1207) in 16S rRNA + S-adenosyl-L-methionine = N(2)-methylguanosine(1207) in 16S rRNA + S-adenosyl-L-homocysteine + H(+)
Left side:
- guanosine(1207) in 16S rRNA: GENERIC:10213; reactive part GMP residue (CHEBI:74269, position 1207)
- S-adenosyl-L-methionine [S-adenosyl-L-methionine zwitterion]: CHEBI:59789; formula C15H23N6O5S, charge 1; SMILES C[S+](CC[C@H]([NH3+])C(=O)[O-])C[C@H]1O[C@@H](n2cnc3c(N)ncnc32)[C@H](O)[C@@H]1O
Right side:
- N(2)-methylguanosine(1207) in 16S rRNA: GENERIC:10214; reactive part N(2)-methylguanosine 5'-monophosphate residue (CHEBI:74481, position 1207)
- S-adenosyl-L-homocysteine [S-adenosyl-L-homocysteine zwitterion]: CHEBI:57856; formula C14H20N6O5S, charge 0; SMILES Nc1ncnc2c1ncn2[C@@H]1O[C@H](CSCC[C@H]([NH3+])C(=O)[O-])[C@@H](O)[C@H]1O
- H(+) [hydron]: CHEBI:15378; formula H, charge 1; SMILES [H+]
Reaction SMILES (left to right): *O[C@H]1[C@@H](O)[C@H](N2C=NC3=C2N=C(N)NC3=O)O[C@@H]1COP(*)(=O)[O-].C[S+](CC[C@H]([NH3+])C(=O)[O-])C[C@H]1O[C@@H](N2C=NC3=C2N=CN=C3N)[C@H](O)[C@@H]1O>>*O[C@H]1[C@@H](O)[C@H](N2C=NC3=C2N=C(NC)NC3=O)O[C@@H]1COP(*)(=O)[O-].NC1=NC=NC2=C1N=CN2[C@@H]1O[C@H](CSCC[C@H]([NH3+])C(=O)[O-])[C@@H](O)[C@H]1O.[H+]
Status: approved, chemically balanced.

Enzymes curated in Swiss-Prot (140 proteins, 140 organisms):
- Escherichia coli (strain K12): rsmC (P39406; physiological direction left-to-right; experimental; PMID:9873033)
- Acinetobacter baumannii (strain AB307-0294): rsmC (B7GWT8; by sequence model)
- Acinetobacter baumannii (strain ACICU): rsmC (B2HYF8; by sequence model)
- Acinetobacter baumannii (strain ATCC 17978 / DSM 105126 / CIP 53.77 / LMG 1025 / NCDC KC755 / 5377): rsmC (A3M8J9; by sequence model)
- Acinetobacter baumannii (strain AYE): rsmC (B0V4Z1; by sequence model)
- Acinetobacter baumannii (strain SDF): rsmC (B0VRJ4; by sequence model)
- Acinetobacter baylyi (strain ATCC 33305 / BD413 / ADP1): rsmC (Q6FE96; by sequence model)
- Actinobacillus pleuropneumoniae serotype 3 (strain JL03): rsmC (B0BU33; by sequence model)
- Actinobacillus pleuropneumoniae serotype 5b (strain L20): rsmC (A3N3U3; by sequence model)
- Actinobacillus pleuropneumoniae serotype 7 (strain AP76): rsmC (B3GZF1; by sequence model)
- Actinobacillus succinogenes (strain ATCC 55618 / DSM 22257 / CCUG 43843 / 130Z): rsmC (A6VMV4; by sequence model)
- Aeromonas hydrophila subsp. hydrophila (strain ATCC 7966 / DSM 30187 / BCRC 13018 / CCUG 14551 / JCM 1027 / KCTC 2358 / NCIMB 9240 / NCTC 8049): rsmC (A0KPP9; by sequence model)
- Aeromonas salmonicida (strain A449): rsmC (A4SIE3; by sequence model)
- Alcanivorax borkumensis (strain ATCC 700651 / DSM 11573 / NCIMB 13689 / SK2): rsmC (Q0VP64; by sequence model)
- Aliivibrio fischeri (strain ATCC 700601 / ES114) (Vibrio fischeri): rsmC (Q5E2W4; by sequence model)
- Aliivibrio fischeri (strain MJ11) (Vibrio fischeri): rsmC (B5FAM0; by sequence model)
- Aliivibrio salmonicida (strain LFI1238) (Vibrio salmonicida (strain LFI1238)): rsmC (B6EL06; by sequence model)
- Alteromonas mediterranea (strain DSM 17117 / CIP 110805 / LMG 28347 / Deep ecotype): rsmC (B4S2L3; by sequence model)
- Buchnera aphidicola subsp. Acyrthosiphon pisum (strain APS) (Acyrthosiphon pisum symbiotic bacterium): rsmC (P57413; by sequence model)
- Buchnera aphidicola subsp. Baizongia pistaciae (strain Bp): rsmC (Q89AI2)
- Buchnera aphidicola subsp. Cinara cedri (strain Cc): rsmC (Q057M1)
- Buchnera aphidicola subsp. Schizaphis graminum (strain Sg): rsmC (Q8K9L5; by sequence model)
- Chromohalobacter israelensis (strain ATCC BAA-138 / DSM 3043 / CIP 106854 / NCIMB 13768 / 1H11) (Chromohalobacter salexigens): rsmC (Q1QUF2; by sequence model)
- Citrobacter koseri (strain ATCC BAA-895 / CDC 4225-83 / SGSC4696): rsmC (A8ALZ1; by sequence model)
- Colwellia psychrerythraea (strain 34H / ATCC BAA-681) (Vibrio psychroerythus): rsmC (Q47VN0; by sequence model)
- Cronobacter sakazakii (strain ATCC BAA-894) (Enterobacter sakazakii): rsmC (A7MGA7; by sequence model)
- Ectopseudomonas mendocina (strain ymp) (Pseudomonas mendocina): rsmC (A4XYJ7; by sequence model)
- Enterobacter sp. (strain 638): rsmC (A4W687; by sequence model)
- Erwinia tasmaniensis (strain DSM 17950 / CFBP 7177 / CIP 109463 / NCPPB 4357 / Et1/99): rsmC (B2VH94; by sequence model)
- Escherichia coli (strain 55989 / EAEC): rsmC (B7LEL6; by sequence model)
- Escherichia coli (strain ATCC 8739 / DSM 1576 / NBRC 3972 / NCIMB 8545 / WDCM 00012 / Crooks): rsmC (B1IS49; by sequence model)
- Escherichia coli (strain K12 / DH10B): rsmC (B1XFI0; by sequence model)
- Escherichia coli (strain SE11): rsmC (B6I2Q2; by sequence model)
- Escherichia coli (strain SMS-3-5 / SECEC): rsmC (B1LEH4; by sequence model)
- Escherichia coli (strain UTI89 / UPEC): rsmC (Q1R2D5; by sequence model)
- Escherichia coli O139:H28 (strain E24377A / ETEC): rsmC (A7ZVR0; by sequence model)
- Escherichia coli O157:H7: rsmC (Q8X510; by sequence model)
- Escherichia coli O157:H7 (strain EC4115 / EHEC): rsmC (B5Z4Q2; by sequence model)
- Escherichia coli O17:K52:H18 (strain UMN026 / ExPEC): rsmC (B7NH38; by sequence model)
- Escherichia coli O1:K1 / APEC: rsmC (A1AJP2; by sequence model)
- Escherichia coli O45:K1 (strain S88 / ExPEC): rsmC (B7MNC1; by sequence model)
- Escherichia coli O6:H1 (strain CFT073 / ATCC 700928 / UPEC): rsmC (Q8FA64; by sequence model)
- Escherichia coli O6:K15:H31 (strain 536 / UPEC): rsmC (Q0T8U3; by sequence model)
- Escherichia coli O7:K1 (strain IAI39 / ExPEC): rsmC (B7NVD9; by sequence model)
- Escherichia coli O8 (strain IAI1): rsmC (B7LXT2; by sequence model)
- Escherichia coli O81 (strain ED1a): rsmC (B7MTB6; by sequence model)
- Escherichia coli O9:H4 (strain HS): rsmC (A8A899; by sequence model)
- Escherichia fergusonii (strain ATCC 35469 / DSM 13698 / CCUG 18766 / IAM 14443 / JCM 21226 / LMG 7866 / NBRC 102419 / NCTC 12128 / CDC 0568-73): rsmC (B7LNK6; by sequence model)
- Haemophilus ducreyi (strain 35000HP / ATCC 700724): rsmC (Q7VP87; by sequence model)
- Haemophilus influenzae (strain 86-028NP): rsmC (Q4QPN2; by sequence model)
- Haemophilus influenzae (strain ATCC 51907 / DSM 11121 / KW20 / Rd): rsmC (P44453; by sequence model)
- Haemophilus influenzae (strain PittEE): rsmC (A5UBC5; by sequence model)
- Haemophilus influenzae (strain PittGG): rsmC (A5UFI6; by sequence model)
- Hahella chejuensis (strain KCTC 2396): rsmC (Q2SJX3; by sequence model)
- Hamiltonella defensa subsp. Acyrthosiphon pisum (strain 5AT): rsmC (C4K8X0; by sequence model)
- Idiomarina loihiensis (strain ATCC BAA-735 / DSM 15497 / L2-TR): rsmC (Q5R049; by sequence model)
- Klebsiella pneumoniae subsp. pneumoniae (strain ATCC 700721 / MGH 78578): rsmC (A6THY6; by sequence model)
- Klebsiella variicola (strain 342) (Klebsiella pneumoniae): rsmC (B5Y286; by sequence model)
- Mannheimia succiniciproducens (strain KCTC 0769BP / MBEL55E): rsmC (Q65S65; by sequence model)
- Marinobacter nauticus (strain ATCC 700491 / DSM 11845 / VT8) (Marinobacter aquaeolei): rsmC (A1U204; by sequence model)
- Marinomonas sp. (strain MWYL1): rsmC (A6VRG3; by sequence model)
- Pasteurella multocida (strain Pm70): rsmC (Q9CM79; by sequence model)
- Pectobacterium atrosepticum (strain SCRI 1043 / ATCC BAA-672) (Erwinia carotovora subsp. atroseptica): rsmC (Q6D984; by sequence model)
- Photobacterium profundum (strain SS9): rsmC (Q6LUS5; by sequence model)
- Photorhabdus laumondii subsp. laumondii (strain DSM 15139 / CIP 105565 / TT01) (Photorhabdus luminescens subsp. laumondii): rsmC (Q7MZN0; by sequence model)
- Proteus mirabilis (strain HI4320): rsmC (B4EWW4; by sequence model)
- Pseudoalteromonas atlantica (strain T6c / ATCC BAA-1087): rsmC (Q15ZS7; by sequence model)
- Pseudoalteromonas translucida (strain TAC 125): rsmC (Q3ILJ2; by sequence model)
- Pseudomonas aeruginosa (strain ATCC 15692 / DSM 22644 / CIP 104116 / JCM 14847 / LMG 12228 / 1C / PRS 101 / PAO1): rsmC (Q9HVG4; by sequence model)
- Pseudomonas aeruginosa (strain LESB58): rsmC (B7V0H2; by sequence model)
- Pseudomonas aeruginosa (strain UCBPP-PA14): rsmC (Q02G49; by sequence model)
- Pseudomonas entomophila (strain DSM 28517 / CCUG 61470 / CECT 7985 / L48): rsmC (Q1IEU2; by sequence model)
- Pseudomonas fluorescens (strain ATCC BAA-477 / NRRL B-23932 / Pf-5): rsmC (Q4K6D2; by sequence model)
- Pseudomonas fluorescens (strain Pf0-1): rsmC (Q3K705; by sequence model)
- Pseudomonas paraeruginosa (strain DSM 24068 / PA7) (Pseudomonas aeruginosa (strain PA7)): rsmC (A6VC20; by sequence model)
- Pseudomonas putida (strain ATCC 47054 / DSM 6125 / CFBP 8728 / NCIMB 11950 / KT2440): rsmC (Q88PT7; by sequence model)
- Pseudomonas putida (strain ATCC 700007 / DSM 6899 / JCM 31910 / BCRC 17059 / LMG 24140 / F1): rsmC (A5VYJ3; by sequence model)
- Pseudomonas putida (strain GB-1): rsmC (B0KNH3; by sequence model)
- Pseudomonas putida (strain W619): rsmC (B1JEN3; by sequence model)
- Pseudomonas savastanoi pv. phaseolicola (strain 1448A / Race 6) (Pseudomonas syringae pv. phaseolicola (strain 1448A / Race 6)): rsmC (Q48MR4; by sequence model)
- Pseudomonas syringae pv. syringae (strain B728a): rsmC (Q4ZXT0; by sequence model)
- Pseudomonas syringae pv. tomato (strain ATCC BAA-871 / DC3000): rsmC (Q887Y4; by sequence model)
- Psychromonas ingrahamii (strain DSM 17664 / CCUG 51855 / 37): rsmC (A1SZ19; by sequence model)
- Salmonella agona (strain SL483): rsmC (B5F512; by sequence model)
- Salmonella arizonae (strain ATCC BAA-731 / CDC346-86 / RSK2980): rsmC (A9MRB9; by sequence model)
- Salmonella choleraesuis (strain SC-B67): rsmC (Q57G51; by sequence model)
- Salmonella dublin (strain CT_02021853): rsmC (B5FTB3; by sequence model)
- Salmonella enteritidis PT4 (strain P125109): rsmC (B5R2I6; by sequence model)
- Salmonella gallinarum (strain 287/91 / NCTC 13346): rsmC (B5R9T9; by sequence model)
- Salmonella heidelberg (strain SL476): rsmC (B4TGY8; by sequence model)
- Salmonella newport (strain SL254): rsmC (B4T4F9; by sequence model)
- Salmonella paratyphi A (strain AKU_12601): rsmC (B5BL07; by sequence model)
- Salmonella paratyphi A (strain ATCC 9150 / SARB42): rsmC (Q5PK16; by sequence model)
- Salmonella paratyphi B (strain ATCC BAA-1250 / SPB7): rsmC (A9N7C4; by sequence model)
- Salmonella schwarzengrund (strain CVM19633): rsmC (B4TU29; by sequence model)
- Salmonella typhi: rsmC (Q8Z0V2; by sequence model)
- Salmonella typhimurium (strain LT2 / SGSC1412 / ATCC 700720): rsmC (Q8ZJW6; by sequence model)
- Serratia proteamaculans (strain 568): rsmC (A8G9G5; by sequence model)
- Shewanella amazonensis (strain ATCC BAA-1098 / SB2B): rsmC (A1S321; by sequence model)
- Shewanella baltica (strain OS155 / ATCC BAA-1091): rsmC (A3D8E4; by sequence model)
- Shewanella baltica (strain OS185): rsmC (A6WJH4; by sequence model)
- Shewanella baltica (strain OS195): rsmC (A9L1V0; by sequence model)
- Shewanella denitrificans (strain OS217 / ATCC BAA-1090 / DSM 15013): rsmC (Q12JX1; by sequence model)
- Shewanella frigidimarina (strain NCIMB 400): rsmC (Q088B4; by sequence model)
- Shewanella halifaxensis (strain HAW-EB4): rsmC (B0TSU8; by sequence model)
- Shewanella loihica (strain ATCC BAA-1088 / PV-4): rsmC (A3QHZ8; by sequence model)
- Shewanella oneidensis (strain ATCC 700550 / JCM 31522 / CIP 106686 / LMG 19005 / NCIMB 14063 / MR-1): rsmC (Q8EIL1; by sequence model)
- Shewanella pealeana (strain ATCC 700345 / ANG-SQ1): rsmC (A8H038; by sequence model)
- Shewanella piezotolerans (strain WP3 / JCM 13877): rsmC (B8CUC9; by sequence model)
- Shewanella putrefaciens (strain CN-32 / ATCC BAA-453): rsmC (A4YA93; by sequence model)
- Shewanella sediminis (strain HAW-EB3): rsmC (A8G0F9; by sequence model)
- Shewanella sp. (strain ANA-3): rsmC (A0L0V1; by sequence model)
- Shewanella sp. (strain MR-4): rsmC (Q0HMF0; by sequence model)
- Shewanella sp. (strain MR-7): rsmC (Q0HRD8; by sequence model)
- Shewanella sp. (strain W3-18-1): rsmC (A1RG35; by sequence model)
- Shewanella woodyi (strain ATCC 51908 / MS32): rsmC (B1KHR8; by sequence model)
- Shigella boydii serotype 18 (strain CDC 3083-94 / BS512): rsmC (B2TZQ2; by sequence model)
- Shigella boydii serotype 4 (strain Sb227): rsmC (Q31SW8; by sequence model)
- Shigella dysenteriae serotype 1 (strain Sd197): rsmC (Q327M6; by sequence model)
- Shigella flexneri: rsmC (Q820Z6; by sequence model)
- Shigella flexneri serotype 5b (strain 8401): rsmC (Q0SX40; by sequence model)
- Shigella sonnei (strain Ss046): rsmC (Q3YU23; by sequence model)
- Sodalis glossinidius (strain morsitans): rsmC (Q2NW11; by sequence model)
- Stutzerimonas stutzeri (strain A1501) (Pseudomonas stutzeri): rsmC (A4VIL0; by sequence model)
- Vibrio campbellii (strain ATCC BAA-1116): rsmC (A7MUT5; by sequence model)
- Vibrio cholerae serotype O1 (strain ATCC 39315 / El Tor Inaba N16961): rsmC (Q9KUA0; by sequence model)
- Vibrio cholerae serotype O1 (strain ATCC 39541 / Classical Ogawa 395 / O395): rsmC (A5F942; by sequence model)
- Vibrio parahaemolyticus serotype O3:K6 (strain RIMD 2210633): rsmC (Q87LY1; by sequence model)
- Vibrio vulnificus (strain CMCP6): rsmC (Q8DBY0; by sequence model)
- Vibrio vulnificus (strain YJ016): rsmC (Q7MHY6; by sequence model)
- Yersinia enterocolitica serotype O:8 / biotype 1B (strain NCTC 13174 / 8081): rsmC (A1JJ89; by sequence model)
- Yersinia pestis: rsmC (Q7CG56; by sequence model)
- Yersinia pestis (strain Pestoides F): rsmC (A4TQK1; by sequence model)
- Yersinia pestis bv. Antiqua (strain Angola): rsmC (A9R058; by sequence model)
- Yersinia pestis bv. Antiqua (strain Antiqua): rsmC (Q1C153; by sequence model)
- Yersinia pestis bv. Antiqua (strain Nepal516): rsmC (Q1CN00; by sequence model)
- Yersinia pseudotuberculosis serotype I (strain IP32953): rsmC (Q66EW9; by sequence model)
- Yersinia pseudotuberculosis serotype IB (strain PB1/+): rsmC (B2K3H9; by sequence model)
- Yersinia pseudotuberculosis serotype O:1b (strain IP 31758): rsmC (A7FMI4; by sequence model)
- Yersinia pseudotuberculosis serotype O:3 (strain YPIII): rsmC (B1JL46; by sequence model)

Literature: PMID:9873033, PMID:17576679

Enzyme classification: EC 2.1.1.172, 16S rRNA (guanine(1207)-N(2))-methyltransferase
Gene Ontology function: GO:0052914 16S rRNA (guanine(1207)-N(2))-methyltransferase activity
Cross-references: EcoCyc RXN-11576; MetaCyc RXN-11576; KEGG R07234
Rhea entry RHEA:42736.
